Automatic matches of the figure's words to Homo sapiens gene names (unchecked): PARP4, BNC1, PARP12, PARP16, MAPK3, PARP3, TNKS, PARP1, MAPK1, PARP11, PARP15, TIPARP, PARP10, PARP8, PARP2, PARP9, PARP6, PARP14, TNKS2

Caption: Schematic representation of BNC-mediated protection from H2O2-induced oxidative injury in H9c2 cells.
Paper: BNC Protects H9c2 Cardiomyoblasts from H2O2-Induced Oxidative Injury through ERK1/2 Signaling Pathway. Fangbo Zhang, et al. Evid Based Complement Alternat Med. 2013;2013:802784. PMC3810482, Figure 11
Pathway figure: BNC-mediated protection from H2O2-induced oxidative injury in H9c2 cells
